WASF2 (Homo sapiens): relations recorded in PhosphoSitePlus

WASF2 has its phosphorylation controlled by CSNK2A1 [PMID 19012317, 19917258]; MAPK1 [PMID 15657136, 17202194, 19651622, 19917258, 20044836, 20164059 and 10 more]; MAPK3 [PMID 15657136, 17202194, 21107423, 21419341, 24415754, 25342748].